Pathway figure: Possible interaction between N-methyl-D-aspartate receptors (NMDARs) activation and iron overload
Paper: New Insights into the Crosstalk between NMDARs and Iron: Implications for Understanding Pathology of Neurological Diseases. Huamin Xu, et al. Front Mol Neurosci. 2017;10:71. PMC5352910, F1

Caption: Possible interaction between N-methyl-D-aspartate receptors (NMDARs) activation and iron overload. NMDARs activation might promote divalent metal transporter 1 (DMT1)-mediated iron influx via protein kinase A (PKA)-Rhes-DMT1, NO-Dexras1-peripheral benzodiazepine receptor-associated protein 7 (PAP7)-DMT1 signaling cascade pathway and enhance iron releasing from lysosome, then aggravated iron-induced cell damage. In addition, iron overload might stimulate calcium release from endoplasmic reticulum (ER). This indicated that glutamate-induced neurotoxicity and iron participated to a vicious cycle of neuronal death.
